Exchange and demand reactions in an organism that the file does not name
Subsystem of Published model iMP429_fixed, a genome-scale metabolic model of an organism that the file does not name. It holds 2 reactions.

Boundary reactions, extracellular space, leaves the system: Dihydroxyacetone.

Boundary reactions, extracellular space, enters the system: average milk derived peptide.